Intercellular and intracellular signals that initiate liver regeneration
Post-hepatectomy liver regeneration in the context of bile acid homeostasis and the gut-liver signaling axis. Lianne de Haan, et al. J Clin Transl Res. 2018 May 28;4(1):1-46. PMC6370335, F2

Intercellular and intracellular signals that initiate liver regeneration. Three mechanisms lead to hepatocyte proliferation. In response to complement factors C3a, C5a, PAMPs, and DAMPs, Kupffer cells release TNF-α, IL-6, PGE2, and IL-1β. TNF-α induces an autocrine loop through NF-κB production by B-cells. IL-6, PGE2, and IL-1β bind their cognate receptors on hepatocytes (A). Platelets accumulate in the space of Disse and release an armament of growth factors, including HGF, from their α-granules. Pro-HGF is released from SECs and HSCs and is converted to HGF by uPA, which is activated as a result of ECM damage after PHx. Platelets also release serotonin, which stimulates SECs, and sphringosine-1-phosphate to stimulate IL-6 release (B). PGE2 and IL-1β coming from Kupffer cells stimulate amphiregulin production in hepatocytes. HGF binds its receptor c-Met and activates hepatocyte proliferation through ERK-1/2 MAPK. IL-6 binds the IL-6 receptor and activates JAK, which induces hepatocyte proliferation through STAT3 and through the RAS-ERK-1/2 MAPK pathway. EGF, TGF-α, HBEGF, and amphiregulin enhance the effect of HGF through EGFR2. EGF is produced in the duodenum and reaches the liver through the portal circulation. TGF-α is produced by proliferating hepatocytes. HBEGF is released from monocytes and macrophages and converted to its active form by metalloproteinases. TNF-α (from Kupffer cells) and ROS enhance the UPR that is mediated by IRE1α. The UPR inhibits ER stress that in turn activates COX-2 expression. COX-2 is also stimulated by ROS, PAMPs, and DAMPs. Enhanced COX-2 expression increases C/EBPβ and C/EBPδ expression and decreases C/EBPα expression, thereby stimulating hepatocyte proliferation (C). Abbreviations: DAMPs, damage-associated molecular patterns; PAMPs, pathogen-associated molecular patterns; NF-κB, nuclear factor kappa-light-chain-enhancer of activated B-cells; COX-2, cyclooxygenase 2; PGE2, prostaglandin E2; IL-1β, interleukin 1β; IL-6, interleukin 6; TNF-α, tumor necrosis factor alpha; SEC, sinusoidal endothelial cell; HSC, hepatic stellate cell; HGF, hepatocyte growth factor; uPA, urokinase plasminogen activator; C/EBPα, β, and δ, CCAAT enhancer binding protein alpha, beta, and delta; TGF-α, tumor growth factor alpha; EGF, epidermal growth factor; EGFR2, epidermal growth factor receptor 2; JAK, Janus kinase; ERK, extracellular signal-regulated kinase; MAPK, mitogen-activated protein kinase; STAT3, signal transducer and activator of transcription 3; IRE1α, inositol-requiring enzyme-1α; UPR, unfolded protein response; ROS, reactive oxygen species.

Text mining of the figure suggests these Homo sapiens genes: ACOX2, IL1B, HGF, HBEGF, EGF, TGFA, STAT3
